EC 1.18.6.1: nitrogenase (BRENDA) (part 5 of 8)
Reaction: 8 reduced ferredoxin + 8 H+ + N2 + 16 ATP + 16 H2O = 8 oxidized ferredoxin + H2 + 2 NH3 + 16 ADP + 16 phosphate

Metals and ions (continued):
- Molybdenum (required, part of the MoFe protein cofactor, can be partially, about 25%, substituted by tungsten, Mo content quantification, overview, Mo cannot be substituted by rhenium); Rhodobacter capsulatus [Siemann 2003]
- Molybdenum (review on molybdenum in nitrogenase); Klebsiella pneumoniae, Clostridium pasteurianum, Azotobacter vinelandii, Paenibacillus polymyxa [Shah 1984]
- Molybdenum in the MoFe protein; Azotobacter vinelandii [Lee 2010]
- Ni2+ (can replace Mg2+, but is less effective); Azotobacter vinelandii [Bulen 1972]
- Ni2+ (divalent cation requirement is satisfied by Ni2+, is best supported by concentrations of divalent cation one-half the concentration of ATP); Azotobacter vinelandii [Burns 1972]
- Tungsten (can partially, about 25%, substitute for molybdenum, isolation of a tungsten-substituted enzyme after growth of the cells in tungsten-supplemented and molybdenum-deficient medium); Rhodobacter capsulatus [Siemann 2003]
- Vanadium (2 forms of VFe protein: form 1 has V-toFe ratio of 1:19, form 2 of 1:15); Azotobacter vinelandii [Blanchard 1996]
- Vanadium (VFe protein form 1 is an incomplete form that contains only 1 cofactor and 1 [4Fe-4S] cluster with an additional [Fe4-S4]-like cluster); Azotobacter vinelandii [Blanchard 1996]
- Vanadium (characterization of the metal clusters in the nitrogenase vanadium-iron protein); Azotobacter vinelandii, Clostridium pasteurianum, Azotobacter chroococcum [Morningstar 1987, Kim 1994]
- Vanadium (in the FeVco cofactor); Azotobacter chroococcum [Fay 2010]
- Vanadium (possesses 2 molybdenum-independent nitrogenases: one vanadium-containing nitrogenase and another lacking both molybdenum and vanadium); Azotobacter vinelandii, Azotobacter chroococcum [Pau 1989a, Pau 1989b]
- Zn2+ (0.8 gatom per mol of MoFe protein); Klebsiella pneumoniae [Palmer 1975]

Activators (+):
- Fe protein contains an adenine-like molecule, a pentose moiety and a phosphate residue covalently attached to the molecule; Rhodobacter capsulatus, Rhodospirillum rubrum [Vignais 1985, Hallenbeck 1982]
- H2 generation activates N2 binding; Azotobacter vinelandii [Seefeldt 2004]
- several organic acids highly stimulate the enzyme activity of anaerobically isolated bacteroids, only malate has little effect; Bradyrhizobium japonicum [Karr 2003]
- C2H2 (enhances the CH4 production but not NH3 production from CN-, wild-type enzyme); Azotobacter vinelandii [Fisher 2000]
- CnfR protein; Trichormus variabilis [Vernon 2017]
- homocitrate (plays role in electron transfer at the [4Fe-4S] cluster to the MoFe-cofactor of the MoFe protein, can be substituted by erythro-fluorohomocitrate but not by threo-fluorohomocitrate); Clostridium pasteurianum, Azotobacter vinelandii, Azotobacter chroococcum [Kim 1994]
- light (light-driven activation of the molybdenum-iron-protein, MoFeP, of nitrogenase for substrate reduction is independent of ATP hydrolysis and the iron-protein, FeP, binding structure and mechanism, overview); Azotobacter vinelandii [Roth 2010]
- molybdate (induces MoFe protein expression); Rhodobacter capsulatus [Siemann 2003]

Inhibitors (-):
- e.g. above 50 mM NaCl; high ionic strength inhibits; Azotobacter vinelandii [Bulen 1972]
- enzyme activity and bacterial growth is affected by amino acids in the growth medium; Gluconacetobacter diazotrophicus [Tejera 2004]
- high ionic strength inhibits; Azotobacter vinelandii [Burns 1972]
- overview; Azotobacter vinelandii, Clostridium pasteurianum, Klebsiella pneumoniae [Zumft 1975]
- 1,10-phenanthroline; Azotobacter vinelandii [Burns 1972]
- 1,2-Dihydroxybenzene 3,5-disulfonate; Azotobacter vinelandii [Burns 1972]
- 2,2'-dipyridyl; Azotobacter vinelandii [Burns 1972]
- 2,3-Dimercaptopropanol; Azotobacter vinelandii [Burns 1972]
- Acetylene (noncompetitive inhibition of N2 reduction); Azotobacter vinelandii [Seefeldt 2004]
- Acetylene (noncompetitive inhibition of nitrogen reduction, Gly69 is important); Azotobacter vinelandii [Igarashi 2003]
- ADP; Azotobacter vinelandii [Burns 1972]
- ADP (above 5 mM); Azotobacter vinelandii [Bulen 1972]
- ATP; Azotobacter vinelandii [Bulen 1972]
- beryllium fluoride (inhibits by trapping of a stable Fe protein-MoFe protein nitrogenase complex); Azotobacter vinelandii [Igarashi 2003]
- C2H2; Clostridium pasteurianum [Erickson 1999]
- C2H2 (competitive to N2); Azotobacter vinelandii [Christiansen 2000]
- C2H2 (inhibition of H195 mutants); Azotobacter vinelandii [Erickson 1999]
- C2H2 (noncompetitive inhibitor of N2 reduction); Azotobacter chroococcum, Azotobacter vinelandii, Clostridium pasteurianum, Klebsiella pneumoniae, Paenibacillus polymyxa [Mortenson 1979]
- Ca2+; Azotobacter vinelandii [Bulen 1972]
- CO; Azotobacter vinelandii, Clostridium pasteurianum, Klebsiella pneumoniae, Paenibacillus polymyxa [Shah 1984, Burns 1972, Bulen 1972, Christiansen 2000, Seefeldt 2004, Spatzal 2015, Scott 2014, Spatzal 2014]
- CO (binds to the active site); Azotobacter vinelandii [Benton 2003]
- CO (inhibition of CH4 and NH3 production from CN-); Azotobacter vinelandii [Fisher 2000]
- CO (inhibition of H+ reduction by about 50%); Azotobacter vinelandii [Kim 1995]
- CO (noncompetitive inhibitor of N2, C2H2 and N3- reduction, no inhibition of H+ reduction); Azotobacter chroococcum, Azotobacter vinelandii, Clostridium pasteurianum, Klebsiella pneumoniae, Paenibacillus polymyxa [Mortenson 1979]
- CO (strong inhibition, binding site and inhibition mechanism); Azotobacter vinelandii [Igarashi 2003]
- Cu2+; Azotobacter vinelandii [Burns 1972]
- cyanide; Azotobacter vinelandii [Igarashi 2003]
- cyanide (inhibits electron flow); Klebsiella pneumoniae [Cui 2003]
- glutamine; Rhodobacter capsulatus, Rhodospirillum rubrum [Vignais 1985]
- H2; Allochromatium vinosum, Anabaena cylindrica, Azotobacter chroococcum, Azotobacter vinelandii, Bradyrhizobium japonicum, Bradyrhizobium lupini, Clostridium pasteurianum, Corynebacterium flavescens, Klebsiella pneumoniae, Paenibacillus polymyxa, Rhodospirillum rubrum [Winter 1976, Mortenson 1979, Burns 1972, Bulen 1972]
- H2 (H2 competes with N2 binding and inhibits N2 reduction by the FeMo protein, but H2 does not inhibit NO2- reduction for the wild-type or either of the two MoFe protein variants); Azotobacter vinelandii [Shaw 2014]
- H2 (competitive); Azotobacter vinelandii [Christiansen 2000]
- H2 (competitive inhibition of N2 binding); Azotobacter vinelandii [Seefeldt 2004]
- H2 (competitive inhibitor of N2, no inhibition of N3-, C2H2, CN- or H+ reduction); Azotobacter chroococcum, Azotobacter vinelandii, Clostridium pasteurianum [Mortenson 1979]
- hydrazine (and derivatives); Azotobacter vinelandii [Bulen 1972]
- L-asparagine (76% inhibition at 10 mM asparagine in the growth medium); Gluconacetobacter diazotrophicus [Tejera 2004]
- L-aspartic acid (67% inhibition at 10 mM aspartic acid in the growth medium); Gluconacetobacter diazotrophicus [Tejera 2004]
- L-cysteine (51% inhibition at 5 mM cysteine in the growth medium); Gluconacetobacter diazotrophicus [Tejera 2004]
- L-Glutamic acid (68% inhibition at 10 mM glutamic acid in the growth medium); Gluconacetobacter diazotrophicus [Tejera 2004]
- L-glutamine (60% inhibition at 10 mM glutamine in the growth medium); Gluconacetobacter diazotrophicus [Tejera 2004]
- L-leucine (54% inhibition at 5 mM leucine in the growth medium); Gluconacetobacter diazotrophicus [Tejera 2004]
- MgADP; Azotobacter chroococcum, Azotobacter vinelandii, Clostridium pasteurianum, Klebsiella pneumoniae, Paenibacillus polymyxa [Mortenson 1979]
- Mo (millimolar concentrations of molybdate inhibit enzyme activity and diazotrophic growth of the cells. The DELTAhesA mutant shows a higher tolerance compared to wild-type); Paenibacillus polymyxa [Liu 2019]
- N2 (competitive inhibition of acetylene reduction); Azotobacter vinelandii [Seefeldt 2004]
- N2 (inhibits C2H2 reduction of mutant H195Q; maximal inhibition of H2 production at Fe protein to MoFe protein ration 2.5); Azotobacter vinelandii [Dilworth 1998]
- N2 (inhibits hydrazine reduction); Azotobacter vinelandii [Barney 2004]
- N2 (inhibits the C2H2 reduction); Azotobacter vinelandii [Christiansen 2000, Kim 1995]
- N3- (inhibits H2 production competitively and reversibly); Azotobacter vinelandii [Dilworth 1998]
- NaCl (half-maximal inhibition at 100 mM); Gluconacetobacter diazotrophicus [Fisher 2005]
- NAD+-malic enzyme (affects nitrogenase activity of Mesorhizobium loti bacteroids in Lotus japonicus nodules, also in Bradyrhizobium japonicum and Sinorhizobium meliloti. nodules, analysis by signature-tagged mutagenesis using transposon insertion malic enzyme mutants, overview); Mesorhizobium loti [Thapanapongworakul 2010]
- NH4+ (18% inhibition at 5 mM, 32% at 15 mM ammonium in the growth medium); Gluconacetobacter diazotrophicus [Tejera 2004]
- NH4+ (immediate inhibition, repression of induction); Rhodobacter capsulatus, Rhodospirillum rubrum, Beggiatoa alba [Vignais 1985, Polman 1988]
- NH4Cl (nitrogenase activity is repressed by the addition of 0.5 mM NH4Cl); Azoarcus sp. [Oetjen 2009]
- NifI(1) protein (NifI(1)/Nifl(2) inhibit activity of purified nitrogenase when present in a 1:1 molar ratio to dinitrogenase, and 2-oxoglutarate is fully relieved this inhibition); Methanococcus maripaludis [Dodsworth 2006]
- NifI(2) protein (NifI(1)/Nifl(2) inhibit activity of purified nitrogenase when present in a 1:1 molar ratio to dinitrogenase, and 2-oxoglutarate is fully relieved this inhibition); Methanococcus maripaludis [Dodsworth 2006]
- NIFI1,2 (a regulatory protein, inhibits nitrogenase by competing with Fe protein for binding to the MoFe protein, NifI1,2 inhibits ATP- and MoFe protein-dependent oxidation of the Fe protein, and NIFI1,2 binding prevents association of the two nitrogenase components, the inhibition is relieved by 2-oxoglutarate. NIFI1,2 is unable to bind to an AlF4-stabilized Fe protein-MoFe protein complex. Both nifI1 and nifI2 are required for regulation in vivo); Methanococcus maripaludis [Dodsworth 2007]
- nitrate (involvement of NO production in the inhibition of nitrogenase activity by nitrate , overview. The enzyme of plant symbiont Mesorhizobium loti, strain New Zealand Palmerston 2235, is not inhibited by nitrate); Lotus japonicus [Kato 2010]
- NO; Azotobacter vinelandii [Burns 1972]
- NO3- (17% inhibition at 15 mM nitrate in the growth medium); Gluconacetobacter diazotrophicus [Tejera 2004]
- O2; Azotobacter vinelandii, Clostridium pasteurianum, Klebsiella pneumoniae, Paenibacillus polymyxa [Vignais 1985, Shah 1984, Palmer 1975, Burns 1972]
- O2 (complete reversible inhibition, reversibility decreases by increasing the time of exposure to O2); Klebsiella pneumoniae [Kavanagh 1992]
- O2 (irreversibly inactivated); Cyanobacterium sp. [Houchins 1984]
- O2 (the enzyme is irreversibly inactivated by exposure to even low concentrations of O2); Fischerella sp. [Stal 2017]
- phosphate (above 30 mM); Azotobacter vinelandii [Bulen 1972]
- SCN-; Azotobacter vinelandii [Spatzal 2015]
- SCN- (above 6 mM occurs substrate inhibition); Azotobacter vinelandii [Rasche 1997]
- SeCN- (potent, reversible inhibitor of acetylene reduction); Azotobacter vinelandii [Spatzal 2015]
- sodium nitroprusside (influence of the NO donor sodium nitroprusside on the relative levels of acetylene reduction activity, overview); Lotus japonicus [Kato 2010]
- tetrafluoroaluminate (inhibits by trapping of a stable Fe protein-MoFe protein nitrogenase complex, binds to the Fe protein); Azotobacter vinelandii [Igarashi 2003]
- tungstate (30% inhibition at 0.01 mM, 50% inhibition at 0.1 mM, 95% inhibition at 1 mM, inhibits MoFe protein expression); Rhodobacter capsulatus [Siemann 2003]
- Urea (immediate inhibition, repression of induction); Beggiatoa alba [Polman 1988]
- Vanadium (contains 3 classes of nitrogenase, the second contains V, the third is encoded by a separate set of genes and is inhibited by V and Mo); Azotobacter vinelandii [Pau 1989a]
- VO2+ (structural basis for VO2+ inhibition of nitrogenase activity, 31P and 23Na interactions with the metal at the nucleotide binding site of the nitrogenase Fe protein identified by ENDOR spectroscopy, vanadyl hyperfine couplings of VO2+-ATP and VO2+-ADP complexes in the presence of the nitrogenase Fe protein, overview); Klebsiella pneumoniae [Petersen 2008a]
- Zn2+; Azotobacter vinelandii [Burns 1972]

Ki:
- 0.41 mM for SeCN- (at pH 7.5 and 30°C); Azotobacter vinelandii [Spatzal 2015]
- 10.1 mM for SCN-; Azotobacter vinelandii [Rasche 1997]
- 12.7 mM for SCN- (at pH 7.5 and 30°C); Azotobacter vinelandii [Spatzal 2015]

KM:
- EPR signals of Mo and of W containing cofactor, redox potentials; Rhodobacter capsulatus [Siemann 2003]
- Km for N2 of wild-type and mutant enzyme; Azotobacter vinelandii [Barney 2004]
- determination of EPR signals of wild-type enzyme and V70A mutant MoFe protein-containing enzyme with propargyl alcohol and C2H2 as substrates, temperature dependence; Azotobacter vinelandii [Benton 2003]
- kinetic analysis, overview; Azotobacter vinelandii [Curatti 2007]
- overview, different substrates; Klebsiella pneumoniae, Clostridium pasteurianum, Azotobacter vinelandii [Zumft 1975]
- reaction kinetics for the isolated MoFe protein in reaction with cyanide with ligands tert-butylcyanide, butyl isocyanide, or imidazole, bound to the cofactor protein, cyanide binding kinetics, stopped-flow measurements; Klebsiella pneumoniae [Cui 2003]
- redox properties of metal clusters and P-cluster, overview; Azotobacter vinelandii [Igarashi 2003]
- 0.1 mM for N2; Azotobacter vinelandii [Burns 1972]
- 0.1 mM for N2 (with C2H2); Azotobacter vinelandii [Bulen 1972]
- 0.3 mM for ATP; Azotobacter vinelandii [Burns 1972]
- 0.3 mM for ATP (with C2H2); Azotobacter vinelandii [Bulen 1972]
- 0.3 mM for C2H2; Azotobacter vinelandii [Bulen 1972]
- 0.4-1.2 mM for C2H2; Azotobacter vinelandii [Burns 1972]
- 0.45 mM for CH4 (mutant H195Q); Azotobacter vinelandii [Fisher 2000]
- 0.9 mM for SCN-; Azotobacter vinelandii [Rasche 1997]
- 1.6 mM for CH4 (wild-type); Azotobacter vinelandii [Fisher 2000]
- 12 mM for CH4 (mutant Q191K); Azotobacter vinelandii [Fisher 2000]
- 4.5 mM for CH4 (mutant H195N); Azotobacter vinelandii [Fisher 2000]
- 5.4 mM for 3,3-difluorocyclopropene (pH 7.5, 30°C); Azotobacter vinelandii [Ni 2013]

kcat:
- 1200 per min: proton production of the reduced enzyme, MgATP-dependent; Azotobacter vinelandii [Duyvis 1994]
- 0.3 s-1 for SCN-; Azotobacter vinelandii [Rasche 1997]
- 400 s-1 for flavodoxin hydroquinone (before and after reduction of the nitrogenase complex relatively slow reactions take place, which limits the rate of the Fe protein cycle); Azotobacter vinelandii [Duyvis 1998]

Specific activity:
- activity of Fe proteins and MoFe proteins; Klebsiella pneumoniae, Clostridium pasteurianum, Azotobacter vinelandii, Allochromatium vinosum, Azotobacter chroococcum, Chromatium sp., Rhizobium sp. [Eady 1980, Zumft 1975]
- assay in anaerobic atmosphere required; Azotobacter vinelandii [Bursey 1998, Dilworth 1998, Kim 1995]
- comparison of ATP consumption coupled to H2 production by recombinant NifDK/NifB-co and by NifDK, overview; Klebsiella pneumoniae [Soboh 2010]
- in vivo activity measurement, quantification of ethylene; Gluconacetobacter diazotrophicus [Tejera 2004]
- overview; Klebsiella pneumoniae, Clostridium pasteurianum, Azotobacter vinelandii, Chromatium sp., Rhizobium sp. [Zumft 1975]
- wild-type and diverse alpha-His195 MoFe protein mutants; Azotobacter vinelandii [Kim 1995]
- 0.024 µmol/min/mg (purified mutant H195Q enzyme, anaerobic atmosphere); Azotobacter vinelandii [Dilworth 1998]
- 0.027 µmol/min/mg (reductant dithionite, whole cell assay); Klebsiella pneumoniae [Kavanagh 1992]
- 0.066 µmol/min/mg (crude extract, 100% Ar atmosphere, H2 production); Azotobacter vinelandii [Kim 1995]
- 0.13 µmol/min/mg (V70I mutant, substrate acetylene, in presence of C2H4); Azotobacter vinelandii [Barney 2004]
- 0.17 µmol/min/mg (V70I mutant, substrate N2, in presence of NH3); Azotobacter vinelandii [Barney 2004]
- 0.2 µmol/min/mg (wild-type enzyme, substrate acetylene, in presence of H2); Azotobacter vinelandii [Barney 2004]
- 0.235 µmol/min/mg (substrate N2, purified Mo nitrogenase); Rhodobacter capsulatus [Schneider 1997]
- 0.26 µmol/min/mg (substrate C2H2, iron-only nitrogenase with Fe protein to FeFe protein ratio of 40:1); Rhodobacter capsulatus [Schneider 1997]
- 0.27 µmol/min/mg (mutant A175G, purified enzyme, substrate C2H2); Azotobacter vinelandii [Bursey 1998]
- 0.35 µmol/min/mg (substrate N2, iron-only nitrogenase with Fe protein to FeFe protein ratio of 40:1); Rhodobacter capsulatus [Schneider 1997]
- 0.43 µmol/min/mg (purified Fe protein); Bradyrhizobium lupini [Whitting 1974]
- 0.6 µmol/min/mg (wild-type enzyme, substrate N2, in presence of NH3); Azotobacter vinelandii [Barney 2004]
- 0.6-0.8 µmol/min/mg (purified Fe protein); Rhodobacter capsulatus [Hallenbeck 1982]
- 0.64 µmol/min/mg (wild-type enzyme, substrate N2, in presence of H2); Azotobacter vinelandii [Barney 2004]
- 0.7 µmol/min/mg (purified MoFe protein); Bradyrhizobium lupini [Whitting 1974]
- 0.7 µmol/min/mg (purified enzyme, anaerobic atmosphere); Azotobacter vinelandii [Dilworth 1998]
- 1.01 µmol/min/mg (purified MoFe protein); Azotobacter vinelandii [Burgess 1980]
- 1.07 µmol/min/mg (purified MoFe protein); Xanthobacter autotrophicus [Berndt 1978]
- 1.2 µmol/min/mg (purified MoFe protein); Clostridium pasteurianum [Mortenson 1972]
- 1.2 µmol/min/mg (substrate C2H2, purified Mo nitrogenase); Rhodobacter capsulatus [Schneider 1997]
- 1.26 µmol/min/mg (purified Fe protein); Xanthobacter autotrophicus [Berndt 1978]
- 1.3 µmol/min/mg (substrate H+, purified Mo nitrogenase); Rhodobacter capsulatus [Schneider 1997]
- 1.5-1.7 µmol/min/mg (purified MoFe protein); Rhodobacter capsulatus [Hallenbeck 1982]
- 1.52 µmol/min/mg (wild-type, purified enzyme, substrate C2H2); Azotobacter vinelandii [Bursey 1998]
- 1.6 µmol/min/mg (30°C, pH 7.5); Gluconacetobacter diazotrophicus [Fisher 2005]
- 1.7-2.2 µmol/min/mg (purified Fe protein); Clostridium pasteurianum [Mortenson 1972]
- 1.8 µmol/min/mg (purified Fe protein); Nitrospirillum amazonense [Song 1985]
- 1.8 µmol/min/mg (wild-type enzyme, substrate acetylene, in presence of C2H4); Azotobacter vinelandii [Barney 2004]
- 1.94 µmol/min/mg (V70I mutant, substrate N2, in presence of H2); Azotobacter vinelandii [Barney 2004]
- 2 µmol/min/mg (V70I mutant, substrate acetylene, in presence of H2); Azotobacter vinelandii [Barney 2004]
- 2 µmol/min/mg (wild-type enzyme, C2H2 reduction); Azotobacter vinelandii [Benton 2003]
- 2.01 µmol/min/mg (purified Fe protein); Azotobacter vinelandii [Burgess 1980]
- 2.02 µmol/min/mg (wild-type enzyme, substrate argon, in presence of H2); Azotobacter vinelandii [Barney 2004]
- 2.082 µmol/min/mg (purified component II); Klebsiella pneumoniae [Shah 1986]
- 2.16 µmol/min/mg (purified component I); Klebsiella pneumoniae [Shah 1986]
- 2.2 µmol/min/mg (about, micromol/min/mg MoFe protein, mutant enzyme, pH not specified in the publication, temperature not specified in the publication); Azotobacter vinelandii [Sarma 2010]
- 2.27-2.28 µmol/min/mg (purified enzyme, substrate acetylene); Azotobacter vinelandii [Rasche 1997]
- 2.316 µmol/min/mg (about, micromol/min/mg MoFe protein, wild-type enzyme, pH not specified in the publication, temperature not specified in the publication); Azotobacter vinelandii [Sarma 2010]
- 2.34 µmol/min/mg (V70I mutant, substrate argon, in presence of H2); Azotobacter vinelandii [Barney 2004]
- 2.4 µmol/min/mg (purified MoFe protein); Nitrospirillum amazonense [Song 1985]
- 2.4 µmol/min/mg (substrate H+, iron-only nitrogenase with Fe protein to FeFe protein ratio of 40:1); Rhodobacter capsulatus [Schneider 1997]

References:
[Duyvis 1998] Duyvis, M.G.; Wassink, H.; Haaker, H. Nitrogenase of Azotobacter vinelandii: kinetic analysis of the Fe protein redox cycle (1998), Biochemistry, 37, 17345-17354.
[Kavanagh 1992] Kavanagh, E.P.; Hill, S. Oxygen inhibition of nitrogenase activity in Klebsiella pneumoniae (1992), J. Gen. Microbiol., 139, 1307-1314.
[Vignais 1985] Vignais, P.M.; Colbeau, A.; Willison, J.C.; Jouanneau, Y. Hydrogenase, nitrogenase, and hydrogen metabolism in the photosynthetic bacteria (1985), Adv. Microb. Physiol., 26, 155-234.
[Eady 1980] Eady, R.R. Isolation and characterization of various nitrogenases (1980), Methods Enzymol., 69, 753-778.
[Winter 1976] Winter, H.C.; Burris, R.H. Nitrogenase (1976), Annu. Rev. Biochem., 45, 409-426.
[Mortenson 1979] Mortenson, L.E.; Thorneley, R.N.F. Structure and function of nitrogenase (1979), Annu. Rev. Biochem., 48, 387-418.
[Shah 1984] Shah, V.K.; Ugalde, R.A.; Imperial, J.; Brill, W.J. Molybdenum in nitrogenase (1984), Annu. Rev. Biochem., 53, 231-257.
[Houchins 1984] Houchins, J.P. The physiology and biochemistry of hydrogen metabolism in cyanobacteria (1984), Biochim. Biophys. Acta, 768, 227-255.
[Palmer 1975] Palmer, G. Iron-sulfur proteins (1975), The Enzymes, 3rd Ed. (Boyer, P. D. , ed. ), 12, 1-56.
[Pau 1989a] Pau, R.N. Nitrogenases without molybdenum (1989), Trends Biochem. Sci., 14, 183-186.
[Burns 1972] Burns, R.C.; Hardy, R.W.F. Purification of nitrogenase and crystallization of its Mo-Fe protein (1972), Methods Enzymol., 24, 480-496.
[Pau 1989b] Pau, R.N.; Mitchenall, L.A.; Robson, R.L. Genetic evidence for an Azotobacter vinelandii nitrogenase lacking molybdenum and vanadium (1989), J. Bacteriol., 171, 124-129.
[Morningstar 1987] Morningstar, J.E.; Johnson, M.K.; Case, E.E.; Hales, B.J. Characterization of the metal clusters in the nitrogenase molybdenum-iron and vanadium-iron proteins of Azotobacter vinelandii using magnetic circular dichroism spectroscopy (1987), Biochemistry, 26, 1795-1800.
[Shah 1986] Shah, V.K. Isolation and characterization of nitrogenase from Klebsiella pneumoniae (1986), Methods Enzymol., 118, 511-519.
[Bulen 1972] Bulen, W.A.; LeComte, J.R. Nitrogenase complex and its components (1972), Methods Enzymol., 24B, 456-470.
[Mortenson 1972] Mortenson, L.E. Purification aof nitrogenase from Clostridium pasteurianum (1972), Methods Enzymol., 24B, 446-456.
[Polman 1988] Polman, J.K.; Larkin, J.M. Properties of in vivo nitrogenase activity in Beggiatoa alba (1988), Arch. Microbiol., 150, 126-130.
[Song 1985] Song, S.D.; Hartmann, A.; Burris, R.H. Purification and properties of the nitrogenase of Azospirillum amazonense (1985), J. Bacteriol., 164, 1271-1277.
[Burgess 1980] Burgess, B.K.; Jacobs, D.B.; Stiefel, E.I. Large-scale purification of high activity Azotobacter vinelandii nitrogenase (1980), Biochim. Biophys. Acta, 614, 196-209.
[Whitting 1974] Whitting, M.J.; Dilworth, M.J. Legume root nodule nitrogenase. Purification, properties, and studies on its genetic control (1974), Biochim. Biophys. Acta, 371, 337-351.
[Berndt 1978] Berndt, H.; Lowe, D.J.; Yates, M.G. The nitrogen-fixing system of Corynebacterium autotrophicum. Purification and properties of the nitrogenase components and two ferredoxins (1978), Eur. J. Biochem., 86, 133-142.
[Hallenbeck 1982] Hallenbeck, P.C.; Meyer, C.; Vignais, P.M. Nitrogenase from the photosynthetic bacterium Rhodopseudomonas capsulata: purification and molecular properties (1982), J. Bacteriol., 149, 708-717.
[Zumft 1975] Zumft, W.G.; Mortenson, L.E. The nitrogen-fixing complex of bacteria (1975), Biochim. Biophys. Acta, 416, 1-52.
[Duyvis 1994] Duyvis, M.G.; Wassink, H.; Haaker, H. Pre-steady-state MgATP-dependent proton production and electron transfer by nitrogenase from Azotobacter vinelandii (1994), Eur. J. Biochem., 225, 881-890.
[Schneider 1997] Schneider, K.; Gollan, U.; Drottboom, M.; Selsemeier-Voigt, S.; Muller, A. Comparative biochemical characterization of the iron-only nitrogenase and the molybdenum nitrogenase from Rhodobacter capsulatus (1997), Eur. J. Biochem., 244, 789-800.
[Rasche 1997] Rasche, M.E.; Seefeldt, L.C.; Biochemistry 36, 8574-8585 (1997) Reduction of thiocyanate, cyanate, and carbon disulfide by nitrogenase: kinetic characterization and EPR spectroscopic analysis
[Erickson 1999] Erickson, J.A.; Nyborg, A.C.; Johnson, J.L.; Truscott, S.M.; Gunn, A.; Nordmeyer, F.R.; Watt, G.D. Enhanced efficiency of ATP hydrolysis during nitrogenase catalysis utilizing reductants That form the all-ferrous redox state of the Fe protein (1999), Biochemistry, 38, 14279-14285.
[Fisher 2000] Fisher, K.; Dilworth, M.J.; Kim, C.H.; Newton, W.E. Azotobacter vinelandii nitrogenases with substitutions in the FeMo-cofactor environment of the MoFe protein: effects of acetylene or ethylene on interactions with H+, HCN, and CN- (2000), Biochemistry, 39, 10855-10865.
[Bursey 1998] Bursey, E.H.; Burgess, B.K. Characterization of a variant iron protein of nitrogenase that is impaired in its ability to adopt the MgATP-induced conformational change (1998), J. Biol. Chem., 273, 16927-16934.
[Christiansen 2000] Christiansen, J.; Cash, V.L.; Seefeldt, L.C.; Dean, D.R. Isolation and characterization of an acetylene-resistant nitrogenase (2000), J. Biol. Chem., 275, 11459-11464.
[Dilworth 1998] Dilworth, M.J.; Fisher, K.; Kim, C.H.; Newton, W.E. Effects on substrate reduction of substitution of histidine-195 by glutamine in the alpha-subunit of the MoFe protein of Azotobacter vinelandii nitrogenase (1998), Biochemistry, 37, 17495-17505.
[Kim 1994] Kim, J.; Rees, D.C. Nitrogenase and biological nitrogen fixation (1994), Biochemistry, 33, 389-397.
[Blanchard 1996] Blanchard, C.Z.; Hales, B.J. Isolation of two forms of the nitrogenase VFe protein from Azotobacter vinelandii (1996), Biochemistry, 35, 472-478.
[Kim 1995] Kim, C.H.; Newton, W.E.; Dean, D.R. Role of the MoFe protein alpha-subunit histidine-195 residue in FeMo-cofactor binding and nitrogenase catalysis (1995), Biochemistry, 34, 2798-2808.
[Siemann 2003] Siemann, S.; Schneider, K.; Oley, M.; Muller, A. Characterization of a tungsten-substituted nitrogenase isolated from Rhodobacter capsulatus (2003), Biochemistry, 42, 3846-3857.
[Benton 2003] Benton, P.M.; Laryukhin, M.; Mayer, S.M.; Hoffman, B.M.; Dean, D.R.; Seefeldt, L.C. Localization of a substrate binding site on the FeMo-cofactor in nitrogenase: trapping propargyl alcohol with an alpha-70-substituted MoFe protein (2003), Biochemistry, 42, 9102-9109.
[Seefeldt 2004] Seefeldt, L.C.; Dance, I.G.; Dean, D.R. Substrate interactions with nitrogenase: Fe versus Mo (2004), Biochemistry, 43, 1401-1409.
[Tejera 2004] Tejera, N.A.; Ortega, E.; Rodes, R.; Lluch, C. Influence of carbon and nitrogen sources on growth, nitrogenase activity, and carbon metabolism of Gluconacetobacter diazotrophicus (2004), Can. J. Microbiol., 50, 745-750.
[Igarashi 2003] Igarashi, R.Y.; Seefeldt, L.C. Nitrogen fixation: the mechanism of the Mo-dependent nitrogenase (2003), Crit. Rev. Biochem. Mol. Biol., 38, 351-384.
[Cui 2003] Cui, Z.; Dunford, A.J.; Durrant, M.C.; Henderson, R.A.; Smith, B.E. Binding sites of nitrogenase: kinetic and theoretical studies of cyanide binding to extracted FeMo-cofactor derivatives (2003), Inorg. Chem., 42, 6252-6264.
[Barney 2004] Barney, B.M.; Igarashi, R.Y.; Dos Santos, P.C.; Dean, D.R.; Seefeldt, L.C. Substrate interaction at an iron-sulfur face of the FeMo-cofactor during nitrogenase catalysis (2004), J. Biol. Chem., 279, 53621-53624.
[Karr 2003] Karr, D.B.; Oehrle, N.W.; Emerich, D.W. Recovery of nitrogenase from aerobically isolated soybean nodule bacteroids (2003), Plant Soil, 257, 27-33.
[Fisher 2005] Fisher, K.; Newton, W.E. Nitrogenase proteins from Gluconacetobacter diazotrophicus, a sugarcane-colonizing bacterium (2005), Biochim. Biophys. Acta, 1750, 154-165.
[Dodsworth 2007] Dodsworth, J.A.; Leigh, J.A. NIFI1,2 inhibits nitrogenase by competing with Fe protein for binding to the MoFe protein (2007), Biochem. Biophys. Res. Commun., 364, 378-382.
[Petersen 2008a] Petersen, J.; Fisher, K.; Lowe, D.J. Structural basis for VO2+ inhibition of nitrogenase activity (A): 31P and 23Na interactions with the metal at the nucleotide binding site of the nitrogenase Fe protein identified by ENDOR spectroscopy (2008), J. Biol. Inorg. Chem., 13, 623-635.
[Curatti 2007] Curatti, L.; Hernandez, J.A.; Igarashi, R.Y.; Soboh, B.; Zhao, D.; Rubio, L.M. In vitro synthesis of the iron-molybdenum cofactor of nitrogenase from iron, sulfur, molybdenum, and homocitrate using purified proteins (2007), Proc. Natl. Acad. Sci. USA, 104, 17626-17631.
[Oetjen 2009] Oetjen, J.; Reinhold-Hurek, B. Characterization of the DraT/DraG system for posttranslational regulation of nitrogenase in the endophytic betaproteobacterium Azoarcus sp. strain BH72 (2009), J. Bacteriol., 191, 3726-3735.
[Kato 2010] Kato, K.; Kanahama, K.; Kanayama, Y. Involvement of nitric oxide in the inhibition of nitrogenase activity by nitrate in Lotus root nodules (2010), J. Plant Physiol., 167, 238-241.
[Soboh 2010] Soboh, B.; Boyd, E.S.; Zhao, D.; Peters, J.W.; Rubio, L.M. Substrate specificity and evolutionary implications of a NifDK enzyme carrying NifB-co at its active site (2010), FEBS Lett., 584, 1487-1492.
[Fay 2010] Fay, A.W.; Blank, M.A.; Lee, C.C.; Hu, Y.; Hodgson, K.O.; Hedman, B.; Ribbe, M.W. Characterization of isolated nitrogenase FeVco (2010), J. Am. Chem. Soc., 132, 12612-12618.
[Roth 2010] Roth, L.E.; Nguyen, J.C.; Tezcan, F.A. ATP- and iron-protein-independent activation of nitrogenase catalysis by light (2010), J. Am. Chem. Soc., 132, 13672-13674.
[Sarma 2010] Sarma, R.; Barney, B.; Keable, S.; Dean, D.; Seefeldt, L.; Peters, J. Insights into substrate binding at FeMo-cofactor in nitrogenase from the structure of an alpha70Ile MoFe protein variant (2010), J. Inorg. Biochem., 104, 385-389.
[Thapanapongworakul 2010] Thapanapongworakul, N.; Nomura, M.; Shimoda, Y.; Sato, S.; Tabata, S.; Tajima, S. NAD+-malic enzyme affects nitrogenase activity of Mesorhizobium loti bacteroids in Lotus japonicus nodules (2010), Plant Biotechnol., 27, 31-316.
[Lee 2010] Lee, C.C.; Hu, Y.; Ribbe, M.W. Vanadium nitrogenase reduces CO (2010), Science, 329, 642.
[Ni 2013] Ni, F.; Lee, C.C.; Hwang, C.S.; Hu, Y.; Ribbe, M.W.; McKenna, C.E. Reduction of fluorinated cyclopropene by nitrogenase (2013), J. Am. Chem. Soc., 135, 10346-10352.
[Dodsworth 2006] Dodsworth, J.A.; Leigh, J.A. Regulation of nitrogenase by 2-oxoglutarate-reversible, direct binding of a PII-like nitrogen sensor protein to dinitrogenase (2006), Proc. Natl. Acad. Sci. USA, 103, 9779-9784.
[Shaw 2014] Shaw, S.; Lukoyanov, D.; Danyal, K.; Dean, D.R.; Hoffman, B.M.; Seefeldt, L.C. Nitrite and hydroxylamine as nitrogenase substrates mechanistic implications for the pathway of N2 reduction (2014), J. Am. Chem. Soc., 136, 12776-12783 .
[Spatzal 2015] Spatzal, T.; Perez, K.A.; Howard, J.B.; Rees, D.C. Catalysis-dependent selenium incorporation and migration in the nitrogenase active site iron-molybdenum cofactor (2015), eLife, 4, e11620 .
[Scott 2014] Scott, A.D.; Pelmenschikov, V.; Guo, Y.; Yan, L.; Wang, H.; George, S.J.; Dapper, C.H.; Newton, W.E.; Yoda, Y.; Tanaka, Y.; Cramer, S.P. Structural characterization of CO-inhibited Mo-nitrogenase by combined application of nuclear resonance vibrational spectroscopy, extended X-ray absorption fine structure, and density functional theory new insights into the effects of CO binding and the (2014), J. Am. Chem. Soc., 136, 15942-15954 .
[Vernon 2017] Vernon, S.A.; Pratte, B.S.; Thiel, T. Role of the nifB1 and nifB2 promoters in cell-type-specific expression of two mo nitrogenases in the cyanobacterium Anabaena variabilis ATCC 29413 (2017), J. Bacteriol., 199, e00674 .
[Stal 2017] Stal, L.J.; Sci. Rep. 7, 5402 (2017) The effect of oxygen concentration and temperature on nitrogenase activity in the heterocystous cyanobacterium Fischerella sp.
[Spatzal 2014] Spatzal, T.; Perez, K.A.; Einsle, O.; Howard, J.B.; Rees, D.C. Ligand binding to the FeMo-cofactor structures of CO-bound and reactivated nitrogenase (2014), Science, 345, 1620-1623 .
[Liu 2019] Liu, X.; Zhao, X.; Li, X.; Chen, S. Suppression of hesA mutation on nitrogenase activity in Paenibacillus polymyxa WLY78 with the addition of high levels of molybdate or cystine (2019), PeerJ, 7, e6294.